Organism: Homo sapiens
Source: CollecTRI2
Regulator class: DNA-binding transcription factor
Content: signed links from curated resources and from text mining of abstracts (ExTRI2); counts in brackets are statements of an increase or a decrease

Targets with no sign in the literature, given a positive sign by the database's default rules (1):
- CTNNB1 (catenin beta 1): ExTRI2; PMID 31938422

Regulator: ZNF10 (zinc finger protein 10)
